NEXN (nexilin (F actin binding protein))
Signalling relations curated in SPIKE. Organism: Homo sapiens.

Interacts with: GRB2 (Y2H) [PMID 17145710]